MLL5: innate immunity interactions
Curated in InnateDB. Organism: Homo sapiens.

E2F1 interacts with MLL5 (physical association; MLL5 dna). chromatin immunoprecipitation assay, epithelial cell, cervical cancer cell line, PMID 24912499
MLL5 interacts with EGR1 (physical association; MLL5 dna). chromatin immunoprecipitation array, monocyte, peripheral blood, PMID 19374776